Sall4: innate immunity interactions
Curated in InnateDB. Organism: Mus musculus.

- Zfp322a interacts with Sall4 (physical association; Sall4 dna). chromatin immunoprecipitation array, embryonic stem cell line, PMID 24550733